RNA-Ligase-L-histidine-guanylate (cpd37152) in ModelSEED biochemistry

formula C16H19N8O8PR2, charge 0; SMILES *[NH2+][C@@H](Cc1cn(P(=O)([O-])OC[C@H]2O[C@@H](n3cnc4c(=O)[nH]c(N)nc43)[C@H](O)[C@@H]2O)cn1)C(*)=O

Synonyms: an [RNA ligase]-Ntau-(5'-guanosyl-phosphono)-L-histidine

MetaCyc RNA-Ligase-L-histidine-guanylate

Formed in:
- GTP + Protein-Histidines <=> PPi + H+ + RNA-Ligase-L-histidine-guanylate (rxn41220)
Consumed in:
- 2 H+ + 3-Prime-Phosphate-Terminated-DNAs + RNA-Ligase-L-histidine-guanylate <=> Protein-Histidines + DNA-with-3-prime-pp-5-prime-G-cap (rxn41955)
- 2 H+ + 3-Prime-Phosphate-Terminated-RNAs + RNA-Ligase-L-histidine-guanylate <=> Protein-Histidines + RNA-with-3-prime-pp-5-prime-G-cap (rxn47538)